Gold
Mus musculus, Comparative Toxicogenomics Database, MeSH D006046

Gold analog results in decreased expression of protein:
- Aco2, Aprt, Atic, Cct5, Eef1d, Eef2, Fkbp9, Gapdh, Got2, Gsn, Jup, P4hb, Pcbp1, Pkm, Ppp2r1a, Prdx1, Psat1, Septin8, Serpinh1, Slc25a24, Tkt, Tpt1, Tuba1a, Tubb5, Uap1l1, Usp5, Vcl (PMID 24780912)

Gold results in increased secretion of protein:
- Ccl2, Ccl5, Ccl7, Csf2, Csf3, Cxcl10, Cxcl2, Il10, Il1a, Il1b, Il6, Lif, Tnf (PMID 22155353)

Gold analog results in increased expression of protein:
- Anxa5, Col1a1, Hspa8, Plin3 (PMID 24780912)

Gold results in increased expression of mRNA:
- Fos, Ptgs2, Stat1, Stat3 (PMID 22155353)

Gold analog results in increased expression of mRNA:
- Cyp3a11, Trp53 (PMID 22486372)

Gold analog results in increased activity of protein:
- Cyp1a1 (PMID 20193702)

Gold analog results in increased phosphorylation of protein:
- Fkbp9 (PMID 24780912)

Interactions in context:
- [Gold co-treated with Polyethylene Glycols] results in decreased expression of ACNAT2 mRNA (PMID 19695318)
- [Gold co-treated with Polyethylene Glycols] results in decreased expression of ACOX1 mRNA (PMID 19695318)
- [Gold co-treated with Polyethylene Glycols] results in decreased expression of ADIPOR2 mRNA (PMID 19695318)
- [Gold co-treated with Polyethylene Glycols] results in increased expression of ADRA1B mRNA (PMID 19695318)
- [Gold co-treated with Polyethylene Glycols] results in increased expression of ADRB2 mRNA (PMID 19695318)
- [Gold co-treated with Polyethylene Glycols] results in increased expression of AKAP13 mRNA (PMID 19695318)
- [Gold co-treated with Polyethylene Glycols] results in decreased expression of APOA4 mRNA (PMID 19695318)
- [Gold co-treated with Polyethylene Glycols] results in decreased expression of ARSG mRNA (PMID 19695318)
- [Gold co-treated with Polyethylene Glycols] results in decreased expression of ATP2B1 mRNA (PMID 19695318)
- Gold analog results in increased expression of and results in decreased phosphorylation of ATP5F1B protein (PMID 24780912)
- [Gold co-treated with Polyethylene Glycols] results in decreased expression of BACE1 mRNA (PMID 19695318)
- [Gold co-treated with Polyethylene Glycols] results in increased expression of BAIAP2 mRNA (PMID 19695318)
- [Gold co-treated with Polyethylene Glycols] results in decreased expression of BMAL1 mRNA (PMID 19695318)
- [Gold binds to NKCT1 protein, Naja kaouthia] inhibits the reaction [Diethylnitrosamine results in decreased activity of CAT protein] (PMID 27836789)
- [Gold co-treated with Silicon Dioxide] results in increased secretion of CCL2 protein (PMID 22155353)
- [Gold co-treated with Silicon Dioxide] results in increased secretion of CCL5 protein (PMID 22155353)
- [Gold co-treated with Silicon Dioxide] results in increased secretion of CCL7 protein (PMID 22155353)
- [Gold co-treated with Polyethylene Glycols] results in decreased expression of CDA mRNA (PMID 19695318)
- [Gold co-treated with Polyethylene Glycols] results in increased expression of CDK7 mRNA (PMID 19695318)
- [Gold co-treated with Polyethylene Glycols] results in increased expression of COL1A2 mRNA (PMID 19695318)
- [Gold co-treated with Polyethylene Glycols] results in increased expression of COL3A1 mRNA (PMID 19695318)
- [Gold co-treated with Silicon Dioxide] results in increased secretion of CSF2 protein (PMID 22155353)
- [Gold co-treated with Silicon Dioxide] results in increased secretion of CSF3 protein (PMID 22155353)
- [Gold co-treated with Polyethylene Glycols] results in decreased expression of CTCF mRNA (PMID 19695318)
- [Gold co-treated with Polyethylene Glycols] results in decreased expression of CUX1 mRNA (PMID 19695318)
- [Gold co-treated with Polyethylene Glycols] results in increased expression of CXCL1 mRNA (PMID 19695318)
- [Gold co-treated with Silicon Dioxide] results in increased secretion of CXCL10 protein (PMID 22155353)
- [Gold co-treated with Polyethylene Glycols] results in increased expression of CXCL2 mRNA (PMID 19695318)
- [Gold co-treated with Silicon Dioxide] results in increased secretion of CXCL2 protein (PMID 22155353)
- [Gold co-treated with Polyethylene Glycols] results in increased expression of CYTH1 mRNA (PMID 19695318)
- [Gold co-treated with Polyethylene Glycols] results in decreased expression of DDC mRNA (PMID 19695318)
- [Gold co-treated with Polyethylene Glycols] results in increased expression of DDIT4 mRNA (PMID 19695318)
- [Gold co-treated with Polyethylene Glycols] results in decreased expression of DHCR24 mRNA (PMID 19695318)
- [Gold co-treated with Polyethylene Glycols] results in increased expression of DUSP1 mRNA (PMID 19695318)
- [Gold co-treated with Polyethylene Glycols] results in decreased expression of EID1 mRNA (PMID 19695318)
- Gold analog results in decreased expression of and results in increased phosphorylation of ENO1 protein (PMID 24780912)
- [Gold co-treated with Polyethylene Glycols] results in increased expression of EPHA1 mRNA (PMID 19695318)
- [Gold co-treated with Polyethylene Glycols] results in decreased expression of EVI5 mRNA (PMID 19695318)
- [Gold co-treated with Polyethylene Glycols] results in increased expression of FGF1 mRNA (PMID 19695318)
- [Gold co-treated with Silicon Dioxide] results in increased expression of FOS mRNA (PMID 22155353)
- [Gold co-treated with Polyethylene Glycols] results in decreased expression of FZD4 mRNA (PMID 19695318)
- [Gold co-treated with Polyethylene Glycols] results in decreased expression of GANC mRNA (PMID 19695318)
- [Gold co-treated with Polyethylene Glycols] results in decreased expression of GMPS mRNA (PMID 19695318)
- [Gold co-treated with Polyethylene Glycols] results in increased expression of GPR182 mRNA (PMID 19695318)
- [Gold binds to NKCT1 protein, Naja kaouthia] inhibits the reaction [Diethylnitrosamine results in increased activity of GPT protein] (PMID 27836789)
- [Gold binds to NKCT1 protein, Naja kaouthia] inhibits the reaction [Diethylnitrosamine results in increased expression of GPT protein] (PMID 27836789)
- [Gold co-treated with Polyethylene Glycols] results in decreased expression of HSP90AB1 mRNA (PMID 19695318)
- [Gold co-treated with Polyethylene Glycols] results in decreased expression of HSPA4 mRNA (PMID 19695318)
- [Gold co-treated with Polyethylene Glycols] results in increased expression of HSPA9 mRNA (PMID 19695318)
- [Gold co-treated with Polyethylene Glycols] results in decreased expression of HSPB1 mRNA (PMID 19695318)
- [Gold co-treated with Polyethylene Glycols] results in increased expression of HYOU1 mRNA (PMID 19695318)
- Gold analog results in decreased expression of and results in increased phosphorylation of IDH1 protein (PMID 24780912)
- [Gold co-treated with Silicon Dioxide] results in increased secretion of IL10 protein (PMID 22155353)
- [Gold co-treated with Silicon Dioxide] results in increased secretion of IL1A protein (PMID 22155353)
- [Gold co-treated with Polyethylene Glycols] results in increased expression of IL1B mRNA (PMID 19695318)
- [Gold co-treated with Silicon Dioxide] results in increased secretion of IL1B protein (PMID 22155353)
- [Gold co-treated with Polyethylene Glycols] results in increased expression of IL6 mRNA (PMID 19695318)
- [Gold co-treated with Silicon Dioxide] results in increased secretion of IL6 protein (PMID 22155353)
- [Gold co-treated with Polyethylene Glycols] results in increased expression of IL6RA mRNA (PMID 19695318)
- [Gold co-treated with Polyethylene Glycols] results in decreased expression of IQGAP2 mRNA (PMID 19695318)
- [Gold co-treated with Silicon Dioxide] results in increased secretion of LIF protein (PMID 22155353)
- [Gold co-treated with Polyethylene Glycols] results in decreased expression of LMAN1 mRNA (PMID 19695318)
- [Gold co-treated with Polyethylene Glycols] results in decreased expression of LPGAT1 mRNA (PMID 19695318)
- [Gold co-treated with Polyethylene Glycols] results in decreased expression of MECR mRNA (PMID 19695318)
- [Gold co-treated with Polyethylene Glycols] results in decreased expression of MTHFR mRNA (PMID 19695318)
- [Gold co-treated with Polyethylene Glycols] results in decreased expression of MYCL mRNA (PMID 19695318)
- [Gold co-treated with Polyethylene Glycols] results in decreased expression of NCEH1 mRNA (PMID 19695318)
- [Gold co-treated with Polyethylene Glycols] results in increased expression of NFKBID mRNA (PMID 19695318)
- [Gold co-treated with Polyethylene Glycols] results in increased expression of NFKBIZ mRNA (PMID 19695318)
- [Gold co-treated with Polyethylene Glycols] results in decreased expression of NIPBL mRNA (PMID 19695318)
- [Gold co-treated with Polyethylene Glycols] results in increased expression of NR4A1 mRNA (PMID 19695318)
- [Gold co-treated with Polyethylene Glycols] results in increased expression of PDE4B mRNA (PMID 19695318)
- [Gold co-treated with Polyethylene Glycols] results in decreased expression of PER3 mRNA (PMID 19695318)
- [Gold co-treated with Polyethylene Glycols] results in increased expression of PIK3R1 mRNA (PMID 19695318)
- [Gold co-treated with Polyethylene Glycols] results in increased expression of PLA2G6 mRNA (PMID 19695318)
- [Gold co-treated with Polyethylene Glycols] results in increased expression of PMAIP1 mRNA (PMID 19695318)
- [Gold co-treated with Polyethylene Glycols] results in decreased expression of PPP2R5E mRNA (PMID 19695318)
- [Gold co-treated with Polyethylene Glycols] results in increased expression of PRRC2A mRNA (PMID 19695318)
- [Gold co-treated with Silicon Dioxide] results in increased expression of PTGS2 mRNA (PMID 22155353)
- [Gold co-treated with Polyethylene Glycols] results in decreased expression of RAD51B mRNA (PMID 19695318)
- [Gold co-treated with Polyethylene Glycols] results in decreased expression of RB1CC1 mRNA (PMID 19695318)
- [Gold co-treated with Polyethylene Glycols] results in decreased expression of RHOU mRNA (PMID 19695318)
- [Gold co-treated with Polyethylene Glycols] results in increased expression of RTN4 mRNA (PMID 19695318)
- [Gold co-treated with Polyethylene Glycols] results in increased expression of SCP2 mRNA (PMID 19695318)
- [Gold co-treated with Polyethylene Glycols] results in decreased expression of SMC4 mRNA (PMID 19695318)
- [Gold co-treated with Polyethylene Glycols] results in decreased expression of SMC6 mRNA (PMID 19695318)
- [Gold co-treated with Polyethylene Glycols] results in decreased expression of SOD1 mRNA (PMID 19695318)
- [Gold co-treated with Silicon Dioxide] results in increased expression of STAT1 mRNA (PMID 22155353)
- [Gold co-treated with Silicon Dioxide] results in increased expression of STAT3 mRNA (PMID 22155353)
- [Gold co-treated with Polyethylene Glycols] results in decreased expression of TMED10 mRNA (PMID 19695318)
- [Gold co-treated with Silicon Dioxide] results in increased secretion of TNF protein (PMID 22155353)
- [Gold co-treated with Polyethylene Glycols] results in increased expression of TNFAIP3 mRNA (PMID 19695318)
- Gold analog results in decreased expression of and results in increased phosphorylation of TUFM protein (PMID 24780912)
- Gold analog results in decreased expression of and results in increased phosphorylation of TXNDC5 protein (PMID 24780912)
- [Gold co-treated with Polyethylene Glycols] results in increased expression of UGT2B38 mRNA (PMID 19695318)
- [Gold co-treated with Polyethylene Glycols] results in increased expression of UPP2 mRNA (PMID 19695318)
- [Gold co-treated with Polyethylene Glycols] results in increased expression of WEE1 mRNA (PMID 19695318)
- [Gold co-treated with Polyethylene Glycols] results in increased expression of YWHAG mRNA (PMID 19695318)

Effects on cell and tissue processes:
- [Gold binds to NKCT1 protein, Naja kaouthia] inhibits the reaction [Diethylnitrosamine results in increased alkaline phosphatase activity], in Serum (PMID 27836789)
- [Gold binds to NKCT1 protein, Naja kaouthia] inhibits the reaction [Diethylnitrosamine results in decreased glutathione peroxidase activity], in Liver (PMID 27836789)
- [Gold binds to NKCT1 protein, Naja kaouthia] inhibits the reaction [Diethylnitrosamine results in decreased glutathione transferase activity], in Liver (PMID 27836789)
- [Gold binds to NKCT1 protein, Naja kaouthia] inhibits the reaction [Diethylnitrosamine results in increased lactate dehydrogenase activity], in Serum (PMID 27836789)
- [Gold binds to NKCT1 protein, Naja kaouthia] inhibits the reaction [Diethylnitrosamine results in increased L-aspartate:2-oxoglutarate aminotransferase activity], in Serum (PMID 27836789)
- Dexamethasone promotes the reaction [Gold results in increased positive regulation of cell death], in Osteocytes, Cell Line, Transformed (PMID 19760634)
- Etoposide promotes the reaction [Gold results in increased positive regulation of cell death], in Osteocytes, Cell Line, Transformed (PMID 19760634)
- Gold promotes the reaction [Dexamethasone results in increased positive regulation of cell death], in Osteocytes, Cell Line, Transformed (PMID 19760634)
- Gold promotes the reaction [Etoposide results in increased positive regulation of cell death], in Osteocytes, Cell Line, Transformed (PMID 19760634)
- Gold results in increased positive regulation of cell death, in Osteocytes, Cell Line, Transformed (PMID 19760634)
- [Gold binds to NKCT1 protein, Naja kaouthia] inhibits the reaction [Diethylnitrosamine results in decreased superoxide dismutase activity], in Liver (PMID 27836789)
